SynGO synapse annotation of Smo
GO-CAM causal activity model. Organism: Rattus norvegicus.
Rationale: Figure 3. Immunogold labeling for Smo in P2 hippocampus shows localization in the growth cones of newly generated migrating neurons. Figures 4. Immunogold labeling shows Smo at postsynapses in mature neurons in the CA1 and CA3 stratum radiatum of the adult hippocampus. "In addition to the plasma membrane, Smo was often associated with a variety of cytoplasmic organelles, including clathrin-coated vesicles (Fig. 3C) and different types of endosomes (Fig. 3E,H,J)." "In some synapses, Smo labeling was more intense in dendrites than in spines (Fig. 5C,H), whereas in other synapses, spine Smo was noticeable (Fig. 5D and inset). We also examined postembedding immunogold-labeled tissues. Consistent with the DAB labeling, Ptch immunogold particles were frequently found in spines (Fig. 5E,F), whereas Smo immunogold particles were present in some spines but were far more abundant in dendrites (Fig. 5G,I)." Beyond postsynaptic localization, Figure 8 suggests Smo may associate with synaptic spinules and autophagosomes in the CA3 mossy terminal area of the adult hippocampus.. Experimental description: "Cultures of hippocampal neurons were prepared from embryonic day 17 rat brains as described previously (Mattson et al., 1989; Bushlin et al., 2008). Dissociated neurons were plated at a low density (<100 cells/mm2) on coverslips coated with poly-D-lysine." "The antibody to Smo was produced against a region of human Smo (Abcam, Boston, MA) that has a high sequence homology among vertebrates. We confirmed the specificity of the antibody by demonstrating the presence of the expected ~80-kDa band in the lysates of Smo-transfected cells and the absence of the same band in Smo-/- MEFs (Fig. 1C)." Abcam, ab38686
Gene products: Smo

Annotated activities:
1. activity of Smo [PMID 21618238]
   occurs in: postsynapse [PMID 21618238]